Organism: Chlorobium phaeobacteroides (strain BS1)

Regulator: Arginine repressor, gene argR (Cphamn1_1333), UniProt B3EJ63
  Location: Cytoplasm
  Function: Regulates arginine biosynthesis genes.

Sub-pathway: L-arginine from L-ornithine and carbamoyl phosphate
Step 2 of 3: Argininosuccinate synthase, gene argG (Cphamn1_1332), UniProt B3EJ62, EC 6.3.4.5
  L-citrulline + L-aspartate + ATP = 2-(N(omega)-L-arginino)succinate + AMP + diphosphate + H(+) [RHEA:10932]
  Location: Cytoplasm
  Evidence for the pathway: by sequence model

Pathway: L-arginine biosynthesis (amino-acid biosynthesis) in Chlorobium phaeobacteroides (strain BS1).
